4-Androsten-16alpha-ol-3,17-dione (cpd03060) in ModelSEED biochemistry

formula C19H26O3, charge 0, mass 302.0; SMILES C[C@]12CCC(=O)C=C1CC[C@@H]1[C@@H]2CC[C@]2(C)C(=O)[C@H](O)C[C@@H]12; InChIKey SSBCZTXGVMMZOT-NBBHSKLNSA-N

Synonyms: 16alpha-Hydroxyandrost-4-ene-3,17-dione; 16alpha-hydroxy-4-androstene-3,17-dione; 16alpha-hydroxy-androst-4-ene-3,17-dione; 16alpha-hydroxy-androstenedione; 16alpha-hydroxyandrost-4-ene-3,17-dione

KEGG C05140; MetaCyc CPD-15604; ChEBI 27582

Formed in:
- O2 + Androstenedione + reduced [NADPH--hemoprotein reductase] <=> H2O + H+ + 4-Androsten-16alpha-ol-3,17-dione + oxidized [NADPH--hemoprotein reductase] (rxn53452)
Consumed in:
- NADH + H+ + 4-Androsten-16alpha-ol-3,17-dione <=> NAD + 16alpha-Hydroxydehydroepiandrosterone (rxn03198, EC 1.1.1.145, 5.3.3.1)
- NADPH + H+ + 4-Androsten-16alpha-ol-3,17-dione <=> NADP + 16alpha-Hydroxydehydroepiandrosterone (rxn03199, EC 1.1.1.145, 5.3.3.1)